S-adenosyl-L-methionine:3-demethylubiquinol 3-O-methyltransferase
KEGG reaction R12657

Equation
S-Adenosyl-L-methionine + 3-Demethylubiquinol <=> S-Adenosyl-L-homocysteine + Ubiquinol

Compounds
- S-Adenosyl-L-methionine (C00019, C15H22N6O5S)
- S-Adenosyl-L-homocysteine (C00021, C14H20N6O5S)
- Ubiquinol (C00390, C14H20O4(C5H8)n)
- 3-Demethylubiquinol (C21860, C13H18O4(C5H8)n)

Substrate-product pairs
- S-Adenosyl-L-methionine / S-Adenosyl-L-homocysteine (RC00003)
- Ubiquinol / 3-Demethylubiquinol (RC00392)

Pathways
- Ubiquinone and other terpenoid-quinone biosynthesis (map00130)
- Metabolic pathways (map01100)
- Biosynthesis of secondary metabolites (map01110)
- Biosynthesis of cofactors (map01240)

Modules
- Ubiquinone biosynthesis, prokaryotes, chorismate (+ polyprenyl-PP) => ubiquinol (M00117)
- Ubiquinone biosynthesis, O2-independent, prokaryotes, chorismate (+ polyprenyl-PP) => ubiquinol (M00989)

Enzymes
- 3-demethylubiquinol 3-O-methyltransferase (EC 2.1.1.64)

Orthologs
- 2-polyprenyl-6-hydroxyphenyl methylase / 3-demethylubiquinone-9 3-methyltransferase (ubiG, K00568): E. coli ubiG

Comment
- general reaction
